# L-cystine transport system permease protein
KEGG ortholog K16959
Symbol: tcyM

[Pathways]
  ABC transporters (map02010)

[Functional classification]
  KEGG Orthology (KO) > Brite Hierarchies > Protein families: signaling and cellular processes > Transporters
  Transporters > ABC transporters, prokaryotic type > Phosphate and amino acid transporters > L-Cystine transporter

[Genes in model organisms]
  Bacillus subtilis subsp. subtilis 168: tcyM

[Cross-references]
  COG: COG0765
  TC: 3.A.1.3.13

[References]
  Burguiere P et al. Three different systems participate in L-cystine uptake in Bacillus subtilis. J Bacteriol 186:4875-84 (2004) doi:10.1128/JB.186.15.4875-4884.2004
